Regulation of axonogenesis enabled by dpysl2b, dpysl3 and nrp1a Drer
GO-CAM causal activity model. Organism: Danio rerio.
Gene products: dpysl2b, dpysl3, nrp1a

Activities:
1. activity of dpysl2b [PMID 35929227]
   is causally upstream of or within forebrain development [PMID 35929227]
2. activity of dpysl2b [PMID 35929227]
   is causally upstream of or within regulation of axonogenesis [PMID 35929227]
3. activity of dpysl3 [PMID 35929227]
   is causally upstream of or within forebrain development [PMID 35929227]
4. activity of dpysl3 [PMID 35929227]
   is causally upstream of or within regulation of axonogenesis [PMID 35929227]
5. activity of nrp1a [PMID 35929227]
   is causally upstream of or within forebrain development [PMID 35929227]
6. activity of nrp1a [PMID 35929227]
   is causally upstream of or within regulation of axonogenesis [PMID 35929227]
Other statements:
- dpysl2b
- dpysl3
- forebrain development
- molecular_function
- nrp1a
- regulation of axonogenesis